Type: chemical
Organism: Homo sapiens

Targets:
- [this chemical] down-regulates the activity of HRH1 by chemical inhibition. PMID 7925364

Regulator: dexchlorpheniramine
Identifier: CHEBI:4464